Automatic matches of the figure's words to Homo sapiens gene names (unchecked): PERP, FAS, ATR, ATM, BAX, APAF1
Automatic matches of the figure's words to Mus musculus gene names (unchecked): Perp, Fas, Atr, Atm, Scl2, Bax, Apaf1

Caption: Diagram shows a map of the regulators and molecular components of this pathway. The proteins are color coded according to their intrinsic disorder content evaluated by PONDR-FIT, with highly ordered ([IDP score]<10%), moderately disordered (10%≤ [IDP score]<30%), and highly disordered ([IDP score]≥30%) being shown as blue, pink, and red boxes, respectively. This diagram is based on the maps of the p53-mediated apoptotic signaling pathways available at ( http://www.ebioscience.com/resources/pathways/p53-mediated-apoptosis-pathway.htm) and ( http://www.qiagen.com/Products/Genes and Pathways/Pathway Details/?pwid=338) and on related information , , , and many other papers.
Paper: On the intrinsic disorder status of the major players in programmed cell death pathways. Alexey V Uversky, et al. F1000Res. 2013;2:190. PMC3829196, F2
Pathway figure: The p53-mediated apoptotic signaling pathways
